Setd4: innate immunity interactions
Curated in InnateDB. Organism: Mus musculus.

- Tal1 interacts with Setd4 (physical association; Setd4 dna). chromatin immunoprecipitation assay, hematopoietic progenitor cell, hematopoietic cell line, PMID 19346495